Bhlhe23 (MGI:MGI:2153710)
Organism: Mus musculus
Type: Gene Ontology causal activity model

Annotated activities:
- Bhlhe23 acts causally upstream of or within negative regulation of retinal cell programmed cell death [PMID 15363390]
- Bhlhe23 acts causally upstream of or within post-embryonic eye morphogenesis [PMID 15363390]
- Bhlhe23 acts causally upstream of or within retinal rod cell development (occurs in retina; results in development of retinal rod cell) [PMID 17255172]
- Bhlhe23 acts causally upstream of or within positive regulation of transcription by RNA polymerase II [PMID 11863370]